ZC3H4: innate immunity interactions
Curated in InnateDB. Organism: Homo sapiens.

- RNF2 interacts with ZC3H4 (physical association). anti bait coimmunoprecipitation, epithelial cell, prostate gland, PMID 24457600; affinity chromatography technology, PMID 24457600
- ZFP41 interacts with ZC3H4 (physical association). anti tag coimmunoprecipitation, epithelial cell, embryonic kidney cell line, PMID 26186194